Cfap45 (MGI:MGI:1919120)
GO-CAM causal activity model. Organism: Mus musculus.

Annotated activities:
- Cfap45 acts causally upstream of or within regulation of cilium beat frequency involved in ciliary motility (occurs in spermatozoon) [PMID 33139725]
- Cfap45 acts causally upstream of or within cerebrospinal fluid circulation (occurs in brain) [PMID 33139725]
- Cfap45 acts causally upstream of or within epithelial cilium movement involved in determination of left/right asymmetry (occurs in node; occurs in 9+0 motile cilium) [PMID 33139725]
- Cfap45 acts causally upstream of or within flagellated sperm motility (occurs in spermatozoon) [PMID 33139725]
Other statements:
- Cfap45 (located in 9+0 motile cilium (part of brain)) [PMID 33139725]